anandamide degradation

Organism: Mus musculus
Source: MouseCyc (gene list; steps from MetaCyc)

Identifier: PWY6666-1
Pathway class: Fatty Acid and Lipid Degradation
Linked pathways: ethanolamine -> superpathway of phospholipid biosynthesis II (plants); arachidonate -> fatty acid β-oxidation I (generic)
Expected taxonomic range: Metazoa

Reactions in order:
1. anandamide + H2O => arachidonate + ethanolamine (EC 3.5.1.99; RXN6666-2)

Genes (1): Faah
